L-valine biosynthesis in Leifsonia xyli subsp. xyli (strain CTCB07)

Class: Amino-acid biosynthesis

Sub-pathway: L-valine from pyruvate
Step 2 of 4: Ketol-acid reductoisomerase (NADP(+)), gene ilvC (Lxx13170), UniProt Q6AEP2, EC 1.1.1.86
  (2R)-2,3-dihydroxy-3-methylbutanoate + NADP(+) = (2S)-2-acetolactate + NADPH + H(+) [RHEA:22068]
  (2R,3R)-2,3-dihydroxy-3-methylpentanoate + NADP(+) = (S)-2-ethyl-2-hydroxy-3-oxobutanoate + NADPH + H(+) [RHEA:13493]
  Cofactors: Mg(2+)
  Evidence for the pathway: by sequence model
Step 3 of 4: Dihydroxy-acid dehydratase, gene ilvD (Lxx13210), UniProt Q6AEN9, EC 4.2.1.9
  (2R)-2,3-dihydroxy-3-methylbutanoate => 3-methyl-2-oxobutanoate + H2O [RHEA:24809]
  (2R,3R)-2,3-dihydroxy-3-methylpentanoate => (S)-3-methyl-2-oxopentanoate + H2O [RHEA:27694]
  Cofactors: [2Fe-2S] cluster, Mg(2+)
  Function: Functions in the biosynthesis of branched-chain amino acids. Catalyzes the dehydration of (2R,3R)-2,3-dihydroxy-3-methylpentanoate (2,3-dihydroxy-3-methylvalerate) into 2-oxo-3-methylpentanoate (2-oxo-3-methylvalerate) and of (2R)-2,3-dihydroxy-3-methylbutanoate (2,3-dihydroxyisovalerate) into 2-oxo-3-methylbutanoate (2-oxoisovalerate), the penultimate precursor to L-isoleucine and L-valine, respectively.
  Evidence for the pathway: by sequence model
